UDP-N-acetyl-alpha-D-glucosamine biosynthesis in Yersinia pseudotuberculosis serotype I (strain IP32953)

Class: Nucleotide-sugar biosynthesis

Sub-pathway: N-acetyl-alpha-D-glucosamine 1-phosphate from alpha-D-glucosamine 6-phosphate (route II)
Step 2 of 2: Bifunctional protein GlmU, gene glmU (YPTB3965), UniProt Q663R0, EC 2.7.7.23, 2.3.1.157
  alpha-D-glucosamine 1-phosphate + acetyl-CoA = N-acetyl-alpha-D-glucosamine 1-phosphate + CoA + H(+) [RHEA:13725]
  N-acetyl-alpha-D-glucosamine 1-phosphate + UTP + H(+) = UDP-N-acetyl-alpha-D-glucosamine + diphosphate [RHEA:13509]
  Cofactors: Mg(2+)
  Location: Cytoplasm
  Function: Catalyzes the last two sequential reactions in the de novo biosynthetic pathway for UDP-N-acetylglucosamine (UDP-GlcNAc). The C-terminal domain catalyzes the transfer of acetyl group from acetyl coenzyme A to glucosamine-1-phosphate (GlcN-1-P) to produce N-acetylglucosamine-1-phosphate (GlcNAc-1-P), which is converted into UDP-GlcNAc by the transfer of uridine 5-monophosphate (from uridine 5-triphosphate), a reaction catalyzed by the N-terminal domain.
  Evidence for the pathway: by sequence model

Sub-pathway: UDP-N-acetyl-alpha-D-glucosamine from N-acetyl-alpha-D-glucosamine 1-phosphate
Step 1 of 1: Bifunctional protein GlmU, gene glmU (YPTB3965), UniProt Q663R0, EC 2.7.7.23, 2.3.1.157
  alpha-D-glucosamine 1-phosphate + acetyl-CoA = N-acetyl-alpha-D-glucosamine 1-phosphate + CoA + H(+) [RHEA:13725]
  N-acetyl-alpha-D-glucosamine 1-phosphate + UTP + H(+) = UDP-N-acetyl-alpha-D-glucosamine + diphosphate [RHEA:13509]
  Cofactors: Mg(2+)
  Location: Cytoplasm
  Function: Catalyzes the last two sequential reactions in the de novo biosynthetic pathway for UDP-N-acetylglucosamine (UDP-GlcNAc). The C-terminal domain catalyzes the transfer of acetyl group from acetyl coenzyme A to glucosamine-1-phosphate (GlcN-1-P) to produce N-acetylglucosamine-1-phosphate (GlcNAc-1-P), which is converted into UDP-GlcNAc by the transfer of uridine 5-monophosphate (from uridine 5-triphosphate), a reaction catalyzed by the N-terminal domain.
  Evidence for the pathway: by sequence model
